Organism: Nitratidesulfovibrio vulgaris (strain ATCC 29579 / DSM 644 / CCUG 34227 / NCIMB 8303 / VKM B-1760 / Hildenborough) (Desulfovibrio vulgaris)

Member: Fructose-1,6-bisphosphatase class 1, gene fbp (DVU_1841), UniProt Q72AZ9, EC 3.1.3.11
  beta-D-fructose 1,6-bisphosphate + H2O = beta-D-fructose 6-phosphate + phosphate [RHEA:11064]
  Cofactors: Mg(2+)
  Location: Cytoplasm
  Evidence for the pathway: by sequence model
Member: Triosephosphate isomerase, gene tpiA (DVU_1677), UniProt Q72BF9, EC 5.3.1.1
  D-glyceraldehyde 3-phosphate = dihydroxyacetone phosphate [RHEA:18585]
  Location: Cytoplasm
  Evidence for the pathway: by sequence model

Pathway: gluconeogenesis (carbohydrate biosynthesis) in Nitratidesulfovibrio vulgaris (strain ATCC 29579 / DSM 644 / CCUG 34227 / NCIMB 8303 / VKM B-1760 / Hildenborough) (Desulfovibrio vulgaris).
